holo-[ACP] + 8 malonyl-CoA + acetyl-CoA + 8 H(+) = 3,6,8,9-tetrahydroxy-1-oxo-3-(2-oxopropyl)-1,2,3,4-tetrahydroanthracene-2-carboxyl-[ACP] + 8 CO2 + 9 CoA + 2 H2O
Rhea reaction RHEA:64072

Left side:
- holo-[ACP]: GENERIC:9685; reactive part O-(pantetheine-4'-phosphoryl)-L-serine residue (CHEBI:64479)
- acetyl-CoA [acetyl-CoA(4−)]: CHEBI:57288; formula C23H34N7O17P3S, charge -4; SMILES CC(=O)SCCNC(=O)CCNC(=O)[C@H](O)C(C)(C)COP(=O)([O-])OP(=O)([O-])OC[C@H]1O[C@@H](n2cnc3c(N)ncnc32)[C@H](O)[C@@H]1OP(=O)([O-])[O-]
- 8 x malonyl-CoA [malonyl-CoA(5−)]: CHEBI:57384; formula C24H33N7O19P3S, charge -5; SMILES CC(C)(COP(=O)([O-])OP(=O)([O-])OC[C@H]1O[C@@H](n2cnc3c(N)ncnc32)[C@H](O)[C@@H]1OP(=O)([O-])[O-])[C@@H](O)C(=O)NCCC(=O)NCCSC(=O)CC(=O)[O-]
- 8 x H(+) [hydron]: CHEBI:15378; formula H, charge 1; SMILES [H+]
Right side:
- 3,6,8,9-tetrahydroxy-1-oxo-3-(2-oxopropyl)-1,2,3,4-tetrahydroanthracene-2-carboxyl-[ACP]: GENERIC:16516; reactive part O-(S-3,6,8,9-tetrahydroxy-1-oxo-3-(2-oxopropyl)-1,2,3,4-tetrahydroanthracene-2-carboxylpantetheine-4'-phosphoryl)-L-serine residue (CHEBI:149685)
- 8 x CO2 [carbon dioxide]: CHEBI:16526; formula CO2, charge 0; SMILES O=C=O
- 9 x CoA [coenzyme A(4−)]: CHEBI:57287; formula C21H32N7O16P3S, charge -4; SMILES CC(C)(COP(=O)([O-])OP(=O)([O-])OC[C@H]1O[C@@H](n2cnc3c(N)ncnc32)[C@H](O)[C@@H]1OP(=O)([O-])[O-])[C@@H](O)C(=O)NCCC(=O)NCCS
- 2 x H2O [water]: CHEBI:15377; formula H2O, charge 0; SMILES O
Reaction SMILES (left to right): *N[C@@H](COP(=O)([O-])OCC(C)(C)[C@@H](O)C(=O)NCCC(=O)NCCS)C(*)=O.CC(C)(COP(=O)([O-])OP(=O)([O-])OC[C@H]1O[C@@H](N2C=NC3=C2N=CN=C3N)[C@H](O)[C@@H]1OP(=O)([O-])[O-])[C@@H](O)C(=O)NCCC(=O)NCCSC(=O)CC(=O)[O-].CC(C)(COP(=O)([O-])OP(=O)([O-])OC[C@H]1O[C@@H](N2C=NC3=C2N=CN=C3N)[C@H](O)[C@@H]1OP(=O)([O-])[O-])[C@@H](O)C(=O)NCCC(=O)NCCSC(=O)CC(=O)[O-].CC(C)(COP(=O)([O-])OP(=O)([O-])OC[C@H]1O[C@@H](N2C=NC3=C2N=CN=C3N)[C@H](O)[C@@H]1OP(=O)([O-])[O-])[C@@H](O)C(=O)NCCC(=O)NCCSC(=O)CC(=O)[O-].CC(C)(COP(=O)([O-])OP(=O)([O-])OC[C@H]1O[C@@H](N2C=NC3=C2N=CN=C3N)[C@H](O)[C@@H]1OP(=O)([O-])[O-])[C@@H](O)C(=O)NCCC(=O)NCCSC(=O)CC(=O)[O-].CC(C)(COP(=O)([O-])OP(=O)([O-])OC[C@H]1O[C@@H](N2C=NC3=C2N=CN=C3N)[C@H](O)[C@@H]1OP(=O)([O-])[O-])[C@@H](O)C(=O)NCCC(=O)NCCSC(=O)CC(=O)[O-].CC(C)(COP(=O)([O-])OP(=O)([O-])OC[C@H]1O[C@@H](N2C=NC3=C2N=CN=C3N)[C@H](O)[C@@H]1OP(=O)([O-])[O-])[C@@H](O)C(=O)NCCC(=O)NCCSC(=O)CC(=O)[O-].CC(C)(COP(=O)([O-])OP(=O)([O-])OC[C@H]1O[C@@H](N2C=NC3=C2N=CN=C3N)[C@H](O)[C@@H]1OP(=O)([O-])[O-])[C@@H](O)C(=O)NCCC(=O)NCCSC(=O)CC(=O)[O-].CC(C)(COP(=O)([O-])OP(=O)([O-])OC[C@H]1O[C@@H](N2C=NC3=C2N=CN=C3N)[C@H](O)[C@@H]1OP(=O)([O-])[O-])[C@@H](O)C(=O)NCCC(=O)NCCSC(=O)CC(=O)[O-].CC(=O)SCCNC(=O)CCNC(=O)[C@H](O)C(C)(C)COP(=O)([O-])OP(=O)([O-])OC[C@H]1O[C@@H](N2C=NC3=C2N=CN=C3N)[C@H](O)[C@@H]1OP(=O)([O-])[O-].[H+].[H+].[H+].[H+].[H+].[H+].[H+].[H+]>>*N[C@@H](COP(=O)([O-])OCC(C)(C)[C@@H](O)C(=O)NCCC(=O)NCCSC(=O)C1C(=O)C2=C(\O)C3=C(O)C=C(O)C=C3/C=C\2CC1(O)CC(C)=O)C(*)=O.O=C=O.O=C=O.O=C=O.O=C=O.O=C=O.O=C=O.O=C=O.O=C=O.CC(C)(COP(=O)([O-])OP(=O)([O-])OC[C@H]1O[C@@H](N2C=NC3=C2N=CN=C3N)[C@H](O)[C@@H]1OP(=O)([O-])[O-])[C@@H](O)C(=O)NCCC(=O)NCCS.CC(C)(COP(=O)([O-])OP(=O)([O-])OC[C@H]1O[C@@H](N2C=NC3=C2N=CN=C3N)[C@H](O)[C@@H]1OP(=O)([O-])[O-])[C@@H](O)C(=O)NCCC(=O)NCCS.CC(C)(COP(=O)([O-])OP(=O)([O-])OC[C@H]1O[C@@H](N2C=NC3=C2N=CN=C3N)[C@H](O)[C@@H]1OP(=O)([O-])[O-])[C@@H](O)C(=O)NCCC(=O)NCCS.CC(C)(COP(=O)([O-])OP(=O)([O-])OC[C@H]1O[C@@H](N2C=NC3=C2N=CN=C3N)[C@H](O)[C@@H]1OP(=O)([O-])[O-])[C@@H](O)C(=O)NCCC(=O)NCCS.CC(C)(COP(=O)([O-])OP(=O)([O-])OC[C@H]1O[C@@H](N2C=NC3=C2N=CN=C3N)[C@H](O)[C@@H]1OP(=O)([O-])[O-])[C@@H](O)C(=O)NCCC(=O)NCCS.CC(C)(COP(=O)([O-])OP(=O)([O-])OC[C@H]1O[C@@H](N2C=NC3=C2N=CN=C3N)[C@H](O)[C@@H]1OP(=O)([O-])[O-])[C@@H](O)C(=O)NCCC(=O)NCCS.CC(C)(COP(=O)([O-])OP(=O)([O-])OC[C@H]1O[C@@H](N2C=NC3=C2N=CN=C3N)[C@H](O)[C@@H]1OP(=O)([O-])[O-])[C@@H](O)C(=O)NCCC(=O)NCCS.CC(C)(COP(=O)([O-])OP(=O)([O-])OC[C@H]1O[C@@H](N2C=NC3=C2N=CN=C3N)[C@H](O)[C@@H]1OP(=O)([O-])[O-])[C@@H](O)C(=O)NCCC(=O)NCCS.CC(C)(COP(=O)([O-])OP(=O)([O-])OC[C@H]1O[C@@H](N2C=NC3=C2N=CN=C3N)[C@H](O)[C@@H]1OP(=O)([O-])[O-])[C@@H](O)C(=O)NCCC(=O)NCCS.[H]O[H].[H]O[H]
Status: approved, chemically balanced.

Enzymes curated in Swiss-Prot (1 proteins, 1 organisms):
- Aspergillus nidulans (strain FGSC A4 / ATCC 38163 / CBS 112.46 / NRRL 194 / M139) (Emericella nidulans): aptA, Non-reducing polyketide synthase aptA (Q5B0D0; physiological direction left-to-right; experimental; PMID:20479000, PMID:21866960, PMID:18978088)

Literature: PMID:18978088, PMID:21866960
